The two major signaling cascades operating in cancer, following overactivation of the INSR/IGF-IR signaling pathways
Insulin Resistance and Cancer Risk: An Overview of the Pathogenetic Mechanisms. Biagio Arcidiacono, et al. Exp Diabetes Res. 2012;2012:789174. PMC3372318, F3

Schematic representation of the two major signaling cascades operating in cancer, following overactivation of the INSR/IGF-IR signaling pathways. Binding of insulin, IGF-I (and IGF-II) triggers the intrinsic tyrosine kinase receptor domain, leading to activation of the PI3K/Akt/mTOR signaling and the MAP/ERK-kinase pathway. HR: hybrid receptors; ERK: extracellular regulated kinase; IRS: INSR substrate; MEK: mitogen-activated protein kinase kinase; mTOR: mammalian target of rapamycin; PI3K: Phosphoinositide-3 kinase; PIP2: phosphatidylinositol [4,5]-bisphosphate; PIP3: phosphatidylinositol [3,4, 5]-trisphosphate; PDK1: phosphoinositide-dependent kinase 1; Raf: rapidly fibrosarcoma; Ras: rat sarcoma; Rheb: Ras homolog enriched in brain; TSC: tuberous sclerosis complex.

Possible Homo sapiens genes, matched automatically to the figure's text: INSR, RHEB, MTOR
